Acetyl-CoA biosynthesis in Neisseria meningitidis serogroup A / serotype 4A (strain DSM 15465 / Z2491)

Class: Metabolic intermediate biosynthesis

Sub-pathway: acetyl-CoA from acetate
Step 1 of 2: Acetate kinase 1, gene ackA1 (NMA1718), UniProt Q9JTM0, EC 2.7.2.1
  acetate + ATP = acetyl phosphate + ADP [RHEA:11352]
  Cofactors: Mg(2+), Mn(2+)
  Location: Cytoplasm
  Evidence for the pathway: by sequence model
Step 1 of 2: Acetate kinase 2, gene ackA2 (NMA2050), UniProt Q9JT07, EC 2.7.2.1
  acetate + ATP = acetyl phosphate + ADP [RHEA:11352]
  Cofactors: Mg(2+), Mn(2+)
  Location: Cytoplasm
  Function: Catalyzes the formation of acetyl phosphate from acetate and ATP. Can also catalyze the reverse reaction.
  Evidence for the pathway: by sequence model
